# (Gal)2 (GlcNAc)1
KEGG glycan G00439

Properties:
- Mass: 545.5
- Composition: (Gal)2 (GlcNAc)1

Cross-references:
- CCSD
- :
- 8777
- 9918
- 10013
- 10014
- 10201
- 10793
- 14319
- 15816
- 15920
- 16858
- 23153
- 24807
- 25892
- 31988
- 40605
- 45287
- 46419
- 47580
- 49321
- GlyTouCan:
- G55205ZV
- JCGGDB:
- JCGG-STR008071
